Candidate Homo sapiens genes, from OCR of the figure and alias matching: S1PR2, AIR, FGF19, IRS1, FGFR4, CYP7A1, MTTP, VLDLR, PLTP, PPARA, IL16

Caption: Bile acids are the end products of cholesterol catabolism. Cholesterol 7α-hydroxylase (CYP7A1) is the first and rate-limiting enzyme in the bile acid synthetic pathway. Primary bile acids, cholic acid (CA) and chenodeoxycholic acid (CDCA) are endogenous ligands of FXR. In the liver, FXR induces SHP, which inhibits Cyp7A1 gene transcription. In the intestine, FXR induces fibroblast growth factors 1 (FGF15), which is secreted to blood circulation to activate a hepatic FGF receptor 4 (FGFR4) to activate mainly the MAPK/ERK1/2 pathway to inhibit CYP7A1 and sterol 12α-hydroxylase (CYP8B1) gene transcription. FXR is known to stimulate energy metabolism by inducing ApoCII and inhibiting ApoCIII to activate lipoprotein lipase (LPL), which hydrolyzes triglycerides carried by VLDL and chylomicrons in peripheral tissues. FXR also induces peroxisome proliferator-activated receptor α (PPARα) to stimulate fatty acid oxidation and clearance. FXR regulates lipoprotein metabolism by inducing VLDL receptor (VLDLR) and phospholipid transfer protein (PLTP), and inhibiting ApoB1 and microsomal triglyceride transport protein (MTTP) to inhibit VLDL secretion. FXR also has anti-inflammatory function by inhibiting NFκB-mediated inflammatory cytokine production in hepatocytes and enterocytes. FXR-independent pathways also are involved in regulation of bile acid synthesis and liver metabolism. A secondary bile acid-activated G protein-coupled receptor (GPCR), TGR5, is expressed in hepatic endothelium cells and Kupffer cells, but not hepatocytes. TGR5 may regulate lipid metabolism by indirect mechanisms. In brown adipose tissues, TGR5/cAMP signaling may stimulate energy metabolism by inducing a type 2 deiodinase, which activates T4 to T3. In the intestine, TGR5 signaling protects barrier function and inflammation in the intestine, and may indirectly protect hepatocyte against inflammation. Conjugated bile acids, taurocholic acid (TCA) selectively activates a sphingosine-1-phosphate receptor 2 (S1PR2) in hepatocytes. Extracellular signal activates sphingosine kinase 1(SphK1), which is translocated to plasma membrane to phosphorylate sphingosine to S1P. S1P activates membrane S1PRs by paracrine/autocrine mechanism. Growth factors (epidermal growth factor, FGFR4, etc.) and phorbol esters activate protein kinase C (PKC), which activates ERK1/2 of the mitogen-activated kinase (MAPK) pathway to phosphorylate SphK2. SphK2 is translocated to the nucleus to bind to histone deacetylase 1/2 (HDAC1/2). S1P signaling activates ERK1/2, and AKT in insulin receptor signaling pathway. Nuclear SphK2 generated S1P has been shown to bind to chromatin and inhibits HDAC1/2. Inhibition of HDAC1/2 results in activation of histone acetylases, which stimulate expression of steroid response element binding protein-1c (SREBP-1c), which induces all genes in lipogenesis (fatty acid synthase, acetyl-CoA carboxylase, etc.), and CYP7A1 in bile acid synthesis. On the other hand, the FXR/SHP pathway inhibits SREBP-1c and CYP7A1 gene transcription by recruiting HDAC1/2, histone methytransferase G9a, and histone lysine-specific demethylase LSD-1 to inhibit lipogenesis and bile acid synthesis. These positive and negative regulations modulate hepatic lipid homeostasis.
Paper: Sphingosine-1-phosphate receptor 2: a novel bile acid receptor and regulator of hepatic lipid metabolism?. John Y. L. Chiang. Hepatology. ;61(4):1118-1120. PMC4376601, F1
Pathway figure: Sphingosine-1-phosphate receptor 2: a novel bile acid receptor and regulator of hepatic lipid metabolism?
